AP 23573
KEGG compound C15183
Also called: 42-(Dimethylphosphinate)rapamycin; Deforolimus

Properties
  Formula: C53H84NO14P
  Exact mass: 989.5629
  Mol weight: 990.20

Comment
  Same as: D08900

Cross-references
  CAS: 572924-54-0
  PubChem: 17396180
  ChEBI: 79700 82677
  J-GLOBAL: J2.698.200F
